# ILK
Type: protein
Organism: Homo sapiens
Identifier: Q13418
Protein name: Scaffold protein ILK

Curated causal relations that act on it:
- PXN (Paxillin) up-regulates ILK by binding.
  Evidence (PMID 11304546; Homo sapiens, muscle, smooth muscle): Co-immunoprecipitation from fibroblasts confirmed that the association between paxillin and ilk occurs in vivo in both adherent cells and cells in suspension. [__] thus, paxillin binding is necessary for efficient focal adhesion targeting of ilk and may therefore impact the role of ilk in integrin-mediated signal transduction events.
- ILK (Scaffold protein ILK) up-regulates the activity of ILK by phosphorylation at Ser343 (SMADVKFsFQCPGRM).
  Evidence (PMID 11313365; Homo sapiens): Although ilk has been shown to autophosphorylate serine 343 (s343) is in the hydrophobic motif fsf within the activation loop of the kinase domain and has previously been suggested to be the target of autophosphorylation (9). Mutation of serine 343 to alanine (s343a) resulted in the inability of ilk to stimulate phosphorylation of pkb/akt in cos cells (9).
- PAK1 (Serine/threonine-protein kinase PAK 1) up-regulates ILK by phosphorylation at Thr173 (DTFWKGTtRTRPRNG), Ser246 (CPRLRIFsHPNVLPV).
  Evidence (PMID 17420447; Homo sapiens): We found that pak1 phosphorylates ilk at threonine-173 and serine-246 in vitro and in vivo. together, these results suggest that ilk is a pak1 substrate, undergoes phosphorylation-dependent shuttling between the cell nucleus and cytoplasm, and interacts with gene-regulatory chromatin.
- TWIST1 (Twist-related protein 1) represses the expression of ILK by transcriptional regulation (indirect).
  Evidence (PMID 19051271; Homo sapiens, HGC-27 cell): we performed microarray analysis to compare the gene expression profiles in HGC-27 cells, with or without small interfering RNA (siRNA)-mediated depletion of TWIST. Our results showed that NF1, RAP1A, SRPX, RBL2, PFDN4, ILK, F2R, ERBB3, and MYB were up-regulated, whereas AKR1C2, FOS, GDF15, NR2F1, ATM, and CTPS were down-regulated after TWIST depletion
- TWIST2 (Twist-related protein 2) represses the expression of ILK by transcriptional regulation (indirect).
  Evidence (PMID 19051271; Homo sapiens, HGC-27 cell): we performed microarray analysis to compare the gene expression profiles in HGC-27 cells, with or without small interfering RNA (siRNA)-mediated depletion of TWIST. Our results showed that NF1, RAP1A, SRPX, RBL2, PFDN4, ILK, F2R, ERBB3, and MYB were up-regulated, whereas AKR1C2, FOS, GDF15, NR2F1, ATM, and CTPS were down-regulated after TWIST depletion